Left side:
- siamenoside I: CHEBI:228908; formula C54H92O24, charge 0; SMILES C[C@H](CC[C@@H](O[C@@H]1O[C@H](CO[C@@H]2O[C@H](CO)[C@@H](O)[C@H](O)[C@H]2O)[C@@H](O)[C@H](O)[C@H]1O[C@@H]1O[C@H](CO)[C@@H](O)[C@H](O)[C@H]1O)C(C)(C)O)[C@H]1CC[C@@]2(C)[C@@H]3CC=C4[C@@H](CC[C@H](O[C@@H]5O[C@H](CO)[C@@H](O)[C@H](O)[C@H]5O)C4(C)C)[C@]3(C)[C@H](O)C[C@]12C
- UDP-alpha-D-glucose [UDP-α-D-glucose(2−)]: CHEBI:58885; formula C15H22N2O17P2, charge -2; SMILES O=c1ccn([C@@H]2O[C@H](COP(=O)([O-])OP(=O)([O-])O[C@H]3O[C@H](CO)[C@@H](O)[C@H](O)[C@H]3O)[C@@H](O)[C@H]2O)c(=O)[nH]1
Right side:
- isomogroside V: CHEBI:230513; formula C60H102O29, charge 0; SMILES C[C@H](CC[C@@H](O[C@@H]1O[C@H](CO[C@@H]2O[C@H](CO)[C@@H](O)[C@H](O)[C@H]2O)[C@@H](O)[C@H](O)[C@H]1O[C@@H]1O[C@H](CO)[C@@H](O)[C@H](O)[C@H]1O)C(C)(C)O)[C@H]1CC[C@@]2(C)[C@@H]3CC=C4[C@@H](CC[C@H](O[C@@H]5O[C@H](CO)[C@@H](O[C@@H]6O[C@H](CO)[C@@H](O)[C@H](O)[C@H]6O)[C@H](O)[C@H]5O)C4(C)C)[C@]3(C)[C@H](O)C[C@]12C
- UDP [UDP(3−)]: CHEBI:58223; formula C9H11N2O12P2, charge -3; SMILES O=c1ccn([C@@H]2O[C@H](COP(=O)([O-])OP(=O)([O-])[O-])[C@@H](O)[C@H]2O)c(=O)[nH]1
- H(+) [hydron]: CHEBI:15378; formula H, charge 1; SMILES [H+]
Reaction SMILES (left to right): [H][C@@]12CC=C3C(C)(C)[C@@H](O[C@@H]4O[C@H](CO)[C@@H](O)[C@H](O)[C@H]4O)CC[C@@]3([H])[C@]1(C)[C@H](O)C[C@@]1(C)[C@@]2(C)CC[C@]1([H])[C@H](C)CC[C@@H](O[C@@H]1O[C@H](CO[C@@H]2O[C@H](CO)[C@@H](O)[C@H](O)[C@H]2O)[C@@H](O)[C@H](O)[C@H]1O[C@@H]1O[C@H](CO)[C@@H](O)[C@H](O)[C@H]1O)C(C)(C)O.O=C1C=CN([C@@H]2O[C@H](COP(=O)([O-])OP(=O)([O-])O[C@H]3O[C@H](CO)[C@@H](O)[C@H](O)[C@H]3O)[C@@H](O)[C@H]2O)C(=O)N1>>[H][C@@]12CC=C3C(C)(C)[C@@H](O[C@@H]4O[C@H](CO)[C@@H](O[C@@H]5O[C@H](CO)[C@@H](O)[C@H](O)[C@H]5O)[C@H](O)[C@H]4O)CC[C@@]3([H])[C@]1(C)[C@H](O)C[C@@]1(C)[C@@]2(C)CC[C@]1([H])[C@H](C)CC[C@@H](O[C@@H]1O[C@H](CO[C@@H]2O[C@H](CO)[C@@H](O)[C@H](O)[C@H]2O)[C@@H](O)[C@H](O)[C@H]1O[C@@H]1O[C@H](CO)[C@@H](O)[C@H](O)[C@H]1O)C(C)(C)O.O=C1C=CN([C@@H]2O[C@H](COP(=O)([O-])OP(=O)([O-])[O-])[C@@H](O)[C@H]2O)C(=O)N1.[H+]
Status: approved, chemically balanced.

Enzymes curated in Swiss-Prot (1 proteins, 1 organisms):
- Siraitia grosvenorii (Monk's fruit) (Momordica grosvenorii): UGT720-269-1, Mogroside I-A1 synthase (P0DO66; physiological direction left-to-right; experimental; PMID:27821754)

Literature: PMID:27821754

These participants make up RHEA:81939: siamenoside I + UDP-alpha-D-glucose = isomogroside V + UDP + H(+)
